MNXR118284: [pyruvate, water dikinase] kinase

Reaction: [a pyruvate, water dikinase]-phosphate + AMP = a pyruvate,water dikinase + ADP
Not balanced or not checked.
EC numbers: 2.7.11.33 ([pyruvate, water dikinase] kinase)

The same reaction in each source database:
- MetaCyc RXN-13758: a pyruvate,water dikinase + ADP = [a pyruvate, water dikinase]-phosphate + AMP + H+
